Pathway: glycolysis
Organism: Glaesserella parasuis serovar 5 (strain SH0165) (Haemophilus parasuis)

Class: Carbohydrate degradation

Sub-pathway: D-glyceraldehyde 3-phosphate and glycerone phosphate from D-glucose
Step 2 of 4: Glucose-6-phosphate isomerase, gene pgi (HAPS_1175), UniProt B8F632, EC 5.3.1.9
  alpha-D-glucose 6-phosphate = beta-D-fructose 6-phosphate [RHEA:11816]
  Location: Cytoplasm
  Function: Catalyzes the reversible isomerization of glucose-6-phosphate to fructose-6-phosphate.
  Evidence for the pathway: by sequence model
Step 3 of 4: ATP-dependent 6-phosphofructokinase, gene pfkA (HAPS_2188), UniProt B8F8G9, EC 2.7.1.11
  beta-D-fructose 6-phosphate + ATP = beta-D-fructose 1,6-bisphosphate + ADP + H(+) [RHEA:16109]
  Cofactors: Mg(2+)
  Regulation: Allosterically activated by ADP and other diphosphonucleosides, and allosterically inhibited by phosphoenolpyruvate.
  Location: Cytoplasm
  Function: Catalyzes the phosphorylation of D-fructose 6-phosphate to fructose 1,6-bisphosphate by ATP, the first committing step of glycolysis.
  Evidence for the pathway: by sequence model

Sub-pathway: pyruvate from D-glyceraldehyde 3-phosphate
Step 3 of 5: 2,3-bisphosphoglycerate-dependent phosphoglycerate mutase, gene gpmA (HAPS_0971), UniProt B8F5J4, EC 5.4.2.11
  (2R)-2-phosphoglycerate = (2R)-3-phosphoglycerate [RHEA:15901]
  Evidence for the pathway: by sequence model
Step 4 of 5: Enolase, gene eno (HAPS_2235), UniProt B8F8L5, EC 4.2.1.11
  (2R)-2-phosphoglycerate = phosphoenolpyruvate + H2O [RHEA:10164]
  Cofactors: Mg(2+)
  Location: Cytoplasm. Secreted. Cell surface
  Function: Catalyzes the reversible conversion of 2-phosphoglycerate (2-PG) into phosphoenolpyruvate (PEP). It is essential for the degradation of carbohydrates via glycolysis.
  Evidence for the pathway: by sequence model
